The Gram-positive Bacterial Hemoglobin Receptor (Isd) Family (TC 9.A.39)

Transporter Classification Database family. Class 9: Incompletely Characterized Transport Systems; subclass 9.A: Recognized transporters of unknown biochemical mechanism.

The pathogenesis of human infections caused by the gram-positive microbe Staphylococcus aureus is reliant on the acquisition of iron from host hemoproteins. The iron-regulated surface determinant system (Isd) encodes a heme transport apparatus containing four cell wall-anchored proteins (IsdA, IsdB, IsdC and IsdH) that are exposed on the staphylococcal surface and hence have the potential to interact with human hemoproteins. Torres et al. (2006) reported that S. aureus can utilize the host hemoproteins, hemoglobin and myoglobin, but not hemopexin, as iron sources for bacterial growth. They demonstrated that staphylococci capture hemoglobin on the bacterial surface via IsdB, and that inactivation of isdB, but not isdA or isdH, significantly decreases hemoglobin binding to the staphylococcal cell wall and impairs the ability of S. aureus to utilize hemoglobin as an iron source. IsdB removes heme iron from hemoglobin and transports it into the cell (Torres et al., 2006). Liu et al. (2008) showed that hemin uptake involves transfer from IsdA to IsdC on the cell surface.

IsdB contains two N- and C-terminal peaks of striking hydrophobicity and two central Near Iron Transporter (NEAT) domains (residues 150-260 and 370-450). This domain is involved in iron transport, sometimes complexed with a siderophore. It has an N-terminal YSIRK type signal peptide which contains the conserved motif: [YF]SIRK X3 GX2S [VIA] and a C-terminal Gram-positive anchor domain with the LPXTG sortase processing site. IsdA,B,C,D and H all have an N-terminal peak of hydrophobicity and C-terminal peak of hydrophobicity, and they all may contain NEAT domains.

NEAT domains in IsdH/HarA extract heme from methemoglobin (Pilpa et al., 2009). IsdC is the central conduit through which heme is passed across the cell wall and binds this molecule using a Near Iron Transporter (NEAT) domain. NMR spectroscopy was used to determine the structure of IsdC in complex with a heme analog, zinc-substituted protoporphyrin IX (ZnPPIX) (Villareal et al., 2008). IsdC partially buries protoporphyrin within a large hydrophobic pocket that is located at the end of its β-barrel structure. The central metal ion of the analog adopts a pentacoordinate geometry in which a highly conserved tyrosine residue serves as a proximal ligand. IsdC weakly binds heme (K(D) = 0.34 %u03BCM, and ZnPPIX rapidly dissociates from the protein. NMR studies of the apo-form of IsdC reveal that a 3(10) helix within the binding pocket undergoes a flexible to rigid transition as heme is captured. This structural plasticity may increase the efficiency of heme transfer across the cell wall by facilitating protein-protein interactions between apoIsdC and upstream hemoproteins (Villareal et al., 2008).

All of the close homologues of IsdB occur in low G C Gram-positive bacteria. These include the haptoglobin-binding surface anchored proteins of S. aureus (BAF67896; 895 aas, 39% identity). However more distant homologues with overlapping domains are found in eukaryotes. Grigg et al. (2010) have reviewed the Isd system of S. aureus.

B. anthracis, utilizes secreted hemophores to scavenge heme from host hemoglobin, thereby facilitating iron acquisition from extracellular heme pools and delivery to iron-regulated surface determinant (Isd) proteins covalently attached to the cell wall. However, several Gram-positive pathogens, including B. anthracis, contain genes that encode near iron transporter (NEAT) proteins that are genomically distant from the genetically linked Isd locus. NEAT domains are protein modules that partake in several functions related to heme transport, including binding heme and hemoglobin. This finding raises interesting questions concerning the relative role of these NEAT proteins, relative to hemophores and the Isd system, in iron uptake. Tarlovsky et al. (2010) presented evidence that a B. anthracis S-layer homology (SLH) protein harboring a NEAT domain binds and directionally transfers heme to the Isd system via the cell wall protein IsdC. This finding suggests that the Isd system can receive heme from multiple inputs and may reflect an adaptation of B. anthracis to changing iron reservoirs during an infection.

Bacillus anthracis secretes two NEAT (near iron transporter) proteins, IsdX1 and IsdX2, which scavenge heme from host hemoglobin and promote growth under low iron conditions. Fabian et al. (2009) presented evidence that the heme-bound form of IsdX1 rapidly and directionally transfers heme to IsdC, a NEAT protein covalently attached to the cell wall. The transfer of heme is mediated by a physical association between the donor and recipient. Unlike Staphylococcus aureus, whose NEAT proteins acquire heme from hemoglobin directly at the bacterial surface, B. anthracis secretes IsdX1 to capture heme in the extracellular milieu and relies on NEAT-NEAT interactions to deliver the bound heme to the envelope via IsdC.

The pathway for iron utilization in S. aureus appears to be:

substrate iron containing protein --> Receptors (IsdH, A, B) --> Cell wall conduit (IsdC) --> Membrane ABC transporter (IsdDEF) --> Cytoplasmic heme deregulation and iron release (IsdGI)